Pathway figure: In the kidney and parathyroid glands, FGF23 signaling requires the presence of FGFR (fibroblast growth factor receptor) and the coreceptor klotho
Paper: Exploring the Interplay Between Kidney Dysfunction and Cardiovascular Disease. Rajesh Yadav, et al. Med Sci (Basel). 2025 Jun;13(2). PMC12195072, F4
Candidate Homo sapiens genes, from OCR of the figure and alias matching: FGF23, FGF2, FGFR4, PTH

Caption: In the kidney and parathyroid glands, FGF23 signaling requires the presence of FGFR (fibroblast growth factor receptor) and the coreceptor klotho. The binding of the FGF23-klotho complex to FGFR triggers auto-phosphorylation of the receptor tyrosine kinase. This activation initiates signaling through three major pathways: Ras-MAPK, PI3K-Akt, and PLCγ-PKC. These pathways help the kidneys maintain a phosphate balance. In chronic kidney disease, when phosphate levels increase in the blood, it activates the parathyroid gland to secrete parathyroid hormone, which activates bone to release more FGF23, which binds in cardiomyocytes along with the HSP receptor. In cardiomyocytes, FGF23 signaling requires FGFR (fibroblast growth factor receptor) and heparan sulfate proteoglycans (HSP) as a coreceptor. FGF23 binding to FGFR4 on cardiomyocytes stimulates autophosphorylation of the receptor tyrosine kinase independently of klotho. FGF23 increases NFAT, which enters the nucleus of the cardiomyocyte and increases the expression of hypertrophic genes, result left ventricular hypertrophy. Apart from FGF23, FGF2 also causes hypertrophy by the Ras-MAP signaling pathway
